Carbon metabolic pathway
Exposure of C57BL/6J mice to long photoperiod during early life stages increases body weight and alters plasma metabolomic profiles in adulthood. Tatsuhiro Uchiwa, et al. Physiol Rep. 2016 Sep;4(18):e12974. PMC5037922, F5

Carbon metabolic pathway. Graphs for each metabolite show the relative area values of metabolites in SDC and 0–4 LD. Levels of phosphoenolpyruvic acid and pyruvic acid were significantly higher in 0–4 LD than in SDC. *P < 0.05, ***P < 0.001, t‐test.
